Published model iSS724: NAD Metabolism
Organism: an organism that the file does not name
1 reaction.
The model file names no subsystems; reactions are grouped by the subsystem or pathway that their identifiers have in BiGG, VMH, KEGG or MetaCyc, so a group may be only a fragment of its pathway.

reaction | equation | compartment | EC | gene rule | PMID
Nicotinamide N methyltransferase | NAM + SAM => MNAM + SAH | cytoplasm | 2.1.1.1 | - | -